Pathway figure: Targeting lipid metabolism of myeloid cells in cancer immunotherapy
Paper: Lipid Metabolism and Cancer Immunotherapy: Immunosuppressive Myeloid Cells at the Crossroad. Augusto Bleve, et al. Int J Mol Sci. 2020 Aug;21(16):5845. PMC7461616, F1
Automatic matches of the figure's words to Homo sapiens gene names (unchecked): TLR8, TLR7, FAS, TLR9, CCR2, CD40, CTLA4, TAM

Caption: Targeting lipid metabolism of myeloid cells in cancer immunotherapy. Pharmacological modulation of molecular regulators of lipid metabolism in tumor-associated macrophages (TAM), monocytic (M-) and granulocytic (PMN-) myeloid-derived suppressor cells (MDSC) showed efficacy in dampening tumor immunosuppression and improving cancer immunotherapies: immune checkpoint blockade; adoptive cell transfer; cytokines administration or modulation; cancer vaccines; reprogramming of polarized inflammation in myeloid cells. Abbreviations: LXR, liver X receptor; ACAT1, acetyl-CoA acetyltransferase 1; COX2, cyclooxygenase 2; FATP2, fatty acid transport protein 1; PPARγ, peroxisome proliferator-activated receptor γ; PD-1, programmed-death protein 1; PD-L1, PD-1 ligand; CTLA4, cytotoxic T-lymphocyte antigen 4; CPT1a, carnitine palmitoyltransferase 1a; CAR T/M, chimeric antigen receptor T cell/Macrophage; TCR T, T cell receptor-engineered T cell; NK, natural killer; CB, cholesterol biosynthesis; IFN, interferon; STING, stimulator of interferon genes; TLR, Toll-like receptor; GM-CSF, granulocyte-macrophage colony-stimulator factor; FAS, fatty acid synthesis; MSR1, macrophage scavenger receptor 1; DC, dendritic cell; SIRP1α, signal regulatory protein 1α; CSF1, macrophage colony-stimulating factor; CSF1R, CSF1 receptor; PI3K, phosphoinositide 3-kinase; HDAC, histone deacetylases; C5aR, complement component 5 receptor; PDE5, phosphodiesterase 5; COX2, cyclooxygenase 2; PGE2, prostaglandin E2; CCR5, chemokine receptor 5; ATRA, all-trans retinoic acid; TEV, tumor-derived extracellular vesicles; RTK, receptor tyrosine kinase. Text in brackets represents examples of drugs targeting the molecule or pathway of reference. Dashed arrows and question marks underline controversial or not fully clarified evidence.
